Iron-sulfur
Organism: Homo sapiens
Source: UniProt keyword, keyword

Members (70):
ABAT, ABCE1, ACO1, ACO2, AIFM3, AOX1, BRIP1, CDK5RAP1, CDKAL1, CIAO3, CIAPIN1, CISD1, CISD2, CISD3, DDX11, DDX11L8, DDX12P, DNA2, DPH1, DPH2, DPYD, ELP3, ERCC2, ETFDH, EXO5, FBXL5, FDX1, FDX2, FECH, GLRX2, GLRX3, GLRX5, IREB2, ISCA1, ISCA2, KIAA0753, KIF4A, KIF4B, LIAS, METTL17, MOCS1, MUTYH, NDUFS1, NDUFS2, NDUFS7, NDUFS8, NDUFV1, NDUFV2, NFS1, NFU1
NTHL1, NUBP1, NUBP2, NUBPL, POLD1, POLE, PPAT, PRIM2, REV3L, RFESD, RSAD1, RSAD2, RTEL1, SDHB, SLC25A39, TYW1, TYW1B, UQCRFS1, UQCRFS1P1, XDH